Pathway: D-ribose degradation
Organism: Actinobacillus pleuropneumoniae serotype 5b (strain L20)

Class: Carbohydrate metabolism

Sub-pathway: D-ribose 5-phosphate from beta-D-ribopyranose
Step 1 of 2: D-ribose pyranase, gene rbsD (APL_1669), UniProt A3N2W7, EC 5.4.99.62
  beta-D-ribopyranose = beta-D-ribofuranose [RHEA:25432]
  Location: Cytoplasm
  Function: Catalyzes the interconversion of beta-pyran and beta-furan forms of D-ribose.
  Evidence for the pathway: by sequence model
